One subsystem of Published model iJS747, a genome-scale metabolic model of Geobacter sulfurreducens PCA: 3 reactions and 4 genes.
The model file names no subsystems; reactions are grouped by the subsystem or pathway that their identifiers have in BiGG, VMH, KEGG or MetaCyc, so a group may be only a fragment of its pathway.

- air + co2 -> 5aizc + h in the cytoplasm. phosphoribosylaminoimidazole carboxylase, encoded by GSU0611 or GSU2306.
- 5aizc + asp-L + atp <-> 25aics + adp + h + pi in the cytoplasm. phosphoribosylaminoimidazolesuccinocarboxamide synthase, encoded by GSU2091.
- atp + gly + pram -> adp + gar + h + pi in the cytoplasm. phosphoribosylglycinamide synthetase, encoded by GSU0610.

Subsystem: Purine synthesis